Target family: P2A P-type ATPases: Ca2+-ATPases
Class: transporter

Members:
- SERCA1: ATP2A1 (ATPase sarcoplasmic/endoplasmic reticulum Ca2+ transporting 1)
- SERCA2: ATP2A2 (ATPase sarcoplasmic/endoplasmic reticulum Ca2+ transporting 2)
- SERCA3: ATP2A3 (ATPase sarcoplasmic/endoplasmic reticulum Ca2+ transporting 3)